TET3: pathway-derived functional interactions
Reactome functional interaction network. Organism: Homo sapiens.

TET3 is functionally linked, without direction, to [same complex, shared input] H2AX, H3-3A, H4C1, METTL23, STPG4.